Relations of Homo sapiens LINC00927 in Comparative Toxicogenomics Database, through Pathway Commons

LINC00927 is affected by 4,4'-sulfonyldiphenol [PMID 31601247].